ilicicolin A epoxide + NADPH + O2 + H(+) = 16-hydroxy-ilicicolin A epoxide + NADP(+) + H2O
Rhea reaction RHEA:63104

Left side:
- ilicicolin A epoxide [ilicicolin A epoxide(1−)]: CHEBI:146155; formula C23H30ClO4, charge -1; SMILES C/C(=C\Cc1c([O-])c(Cl)c(C)c(C=O)c1O)CC/C=C(\C)CC[C@@H]1OC1(C)C
- NADPH [NADPH(4−)]: CHEBI:57783; formula C21H26N7O17P3, charge -4; SMILES NC(=O)C1=CN([C@@H]2O[C@H](COP(=O)([O-])OP(=O)([O-])OC[C@H]3O[C@@H](n4cnc5c(N)ncnc54)[C@H](OP(=O)([O-])[O-])[C@@H]3O)[C@@H](O)[C@H]2O)C=CC1
- O2 [dioxygen]: CHEBI:15379; formula O2, charge 0; SMILES O=O
- H(+) [hydron]: CHEBI:15378; formula H, charge 1; SMILES [H+]
Right side:
- 16-hydroxy-ilicicolin A epoxide [16-hydroxy-ilicicolin A epoxide(1−)]: CHEBI:146158; formula C23H30ClO5, charge -1; SMILES C/C(=C\Cc1c([O-])c(Cl)c(C)c(C=O)c1O)CC/C=C(\C)[C@@H](O)C[C@@H]1OC1(C)C
- NADP(+) [NADP(3−)]: CHEBI:58349; formula C21H25N7O17P3, charge -3; SMILES NC(=O)c1ccc[n+]([C@@H]2O[C@H](COP(=O)([O-])OP(=O)([O-])OC[C@H]3O[C@@H](n4cnc5c(N)ncnc54)[C@H](OP(=O)([O-])[O-])[C@@H]3O)[C@@H](O)[C@H]2O)c1
- H2O [water]: CHEBI:15377; formula H2O, charge 0; SMILES O
Reaction SMILES (left to right): CC1=C(C=O)C(O)=C(C/C=C(\C)CC/C=C(\C)CC[C@@H]2OC2(C)C)C([O-])=C1Cl.NC(=O)C1=CN([C@@H]2O[C@H](COP(=O)([O-])OP(=O)([O-])OC[C@H]3O[C@@H](N4C=NC5=C4N=CN=C5N)[C@H](OP(=O)([O-])[O-])[C@@H]3O)[C@@H](O)[C@H]2O)C=CC1.O=O.[H+]>>CC1=C(C=O)C(O)=C(C/C=C(\C)CC/C=C(\C)[C@@H](O)C[C@@H]2OC2(C)C)C([O-])=C1Cl.NC(=O)C1=CC=C[N+]([C@@H]2O[C@H](COP(=O)([O-])OP(=O)([O-])OC[C@H]3O[C@@H](N4C=NC5=C4N=CN=C5N)[C@H](OP(=O)([O-])[O-])[C@@H]3O)[C@@H](O)[C@H]2O)=C1.[H]O[H]
Status: approved, chemically balanced.

Enzymes curated in Swiss-Prot (1 proteins, 1 organisms):
- Acremonium egyptiacum (Oospora egyptiaca): ascH, Cytochrome P450 monooxygenase ascH (A0A455R624; physiological direction left-to-right; experimental; PMID:30952781, PMID:35418536)

Literature: PMID:30952781
